MNXR203336: reaction in the MetaNetX namespace

Reaction: a 5'-end dephospho-uridine-RNA + a 3'-end 2',3'-cyclophospho-GMP-RNA = a guanylyl-uridine-RNA
Not balanced or not checked.
Compounds:
- a 5'-end dephospho-uridine-RNA (MNXM1563242; rheaG:17356)
- a 3'-end 2',3'-cyclophospho-GMP-RNA (MNXM1563462; rheaG:19658)
- a guanylyl-uridine-RNA (MNXM1563463; rheaG:19659)

The same reaction in each source database:
- Rhea 81323: a guanylyl-uridine-RNA = a 3'-end 2',3'-cyclophospho-GMP-RNA + a 5'-end dephospho-uridine-RNA
